Possible Homo sapiens genes, matched automatically to the figure's text: TFAM, NFKB1, NFKB2, REL, RELA, RELB

Caption: Mitochondrial damage leads to renal inflammation and fibrosis. Mitochondrial transcription factor A (TFAM) is critical in the regulation of mtDNA structure, replication, and stability. Suppression of TFAM is a key event in renal fibrosis in 2 ways: 1) By leading to the leakage of mtDNA in the cytosol which activates the STING pathway and results in transcription of NFkB-associated cytokines and release of cytokines outside the cells, induces pathological inflammation in tubular cells and neighboring cell types i.e. macrophages. Higher release of cytokine may influence macrophage-to-mesenchymal transition and epithelial-to-mesenchymal transition and contribute to the accumulation of mesenchymal-like cells in the extracellular matrix; 2) Deficiency of TFAM causes reduced oxidative phosphorylation that is involved in the alteration of metabolic shifts and metabolic insults, influences the reactive oxygen species level; cumulative effects may lead to epithelial-to-mesenchymal transition program and accumulations of EMT-derived myofibroblasts in the extracellular matrix and contributes to renal injury and renal fibrosis.
Paper: Loss of Mitochondrial Control Impacts Renal Health. Swayam Prakash Srivastava, et al. Front Pharmacol. 2020;11:543973. PMC7756079, F1
Pathway figure: Mitochondrial damage leads to renal inflammation and fibrosis
